UDP-sugar (cpd28296) in ModelSEED biochemistry

formula C9H11N2O12P2R, charge -2; SMILES *OP(=O)([O-])OP(=O)([O-])OC[C@H]1O[C@@H](n2ccc(=O)[nH]c2=O)[C@H](O)[C@@H]1O

Synonyms: UDP-sugar(2-); a UDP-monosaccharide; a UDP-sugar

MetaCyc UDP-sugar; ChEBI 140359

Formed in:
- UTP + Sugar-1-Phosphate <=> PPi + UDP-sugar (rxn17712, EC 2.7.7.64)
- UTP + Phosphate monoester <=> PPi + UDP-sugar (rxn48816)
Consumed in:
- H2O + UDP-sugar <=> H+ + UMP + Alpha-D-aldose-1-phosphates (rxn27416, EC 3.6.1.45)